Pathway figure: Molecular mechanisms of natural polyphenols in colon cancer
Paper: Natural Polyphenols as Targeted Modulators in Colon Cancer: Molecular Mechanisms and Applications. Jing Long, et al. Front Immunol. 2021;12:635484. PMC7921316, F3
Candidate Homo sapiens genes, from OCR of the figure and alias matching: CTNNB1, FADD, IL1B, MT-CO2

Caption: The molecular mechanisms of natural polyphenols in colon cancer. In colon cancer cells, natural polyphenols upregulate the expression of BCL and FADD protein and promote cell apoptosis. Natural polyphenols also downregulate PI3K/AKT and β-catenin signaling pathways and then hinder cell division. Moreover, natural polyphenols inhibit the activity of immune cells, regulate gut microbes leading to down-regulation of the NF-κB signaling pathway, thereby reducing the release of inflammatory factors, such as IL-6, IL-1β, and TNF-α (Red indicates promotion; blue indicates inhibition; black indicates regulation).
